Reaction: H2O + Lys-Phe-(Gly)2 <-> Lysine + Phe-(Gly)2 (SABIO-RK)

Lactococcus lactis subsp. cremoris: membrane alanyl aminopeptidase (EC 3.4.11.2), pepN (P0C2T8). Source: A study of the substrate specificity of aminopeptidase N from Lactococcus lactis subsp. cremoris Wg2 (PMID 8579823).
  H2O + Lys-Phe-(Gly)2 => Lysine + Phe-(Gly)2; recombinant; pH 7.2, 36 °C; Km(Lys-Phe-(Gly)2) 0.0003 M, concentration(unknown compound) 6.667e-09 katal l^-1, concentration(Lys-Phe-(Gly)2) 0 to 0.001 M